Organism: Shewanella sp ANA-3
Source: RegPrecise 3
Regulator type: RNA regulatory element
Size: 1 genes in 1 operons
Method: comparative genomics reconstruction; positions are relative to the first gene's start codon

Regulated operons:
- COG2119. Element: CCTCCTCGCTTCGGG... at -158 (score 44.4). Genes: COG2119 (Shewana3_0909): Predicted memrane protein, COG2119.

Regulon: yybP-ykoY regulon
Regulator family: RF00080
Regulog: yybP-ykoY - Shewanellaceae
